MNXR96667: 6-carboxyhexanoate-CoA ligase

Reaction: diphosphate (MNXM11) + 6-carboxyhexanoyl-CoA (MNXM727687) + AMP (MNXM728294) = heptanedioate (MNXM2555) + ATP (MNXM3) + CoA (MNXM727276)
Mass and charge balanced.
Compounds:
- diphosphate (MNXM11; chebi:33019), HO7P2, charge -3, SMILES [H]OP(=O)([O-])OP(=O)([O-])[O-]
- 6-carboxyhexanoyl-CoA (MNXM727687; chebi:57360), C28H41N7O19P3S, charge -5, SMILES CC(C)(COP(=O)([O-])OP(=O)([O-])OC[C@H]1O[C@@H](N2C=NC3=C2N=CN=C3N)[C@H](O)[C@@H]1OP(=O)([O-])[O-])[C@@H](O)C(=O)NCCC(=O)NCCSC(=O)CCCCCC(=O)[O-]
- AMP (MNXM728294; chebi:456215), C10H12N5O7P, charge -2, SMILES NC1=NC=NC2=C1N=CN2[C@@H]1O[C@H](COP(=O)([O-])[O-])[C@@H](O)[C@H]1O
- heptanedioate (MNXM2555; chebi:36165), C7H10O4, charge -2, SMILES O=C([O-])CCCCCC(=O)[O-]
- ATP (MNXM3; chebi:30616), C10H12N5O13P3, charge -4, SMILES NC1=NC=NC2=C1N=CN2[C@@H]1O[C@H](COP(=O)([O-])OP(=O)([O-])OP(=O)([O-])[O-])[C@@H](O)[C@H]1O
- CoA (MNXM727276; chebi:57287), C21H32N7O16P3S, charge -4, SMILES CC(C)(COP(=O)([O-])OP(=O)([O-])OC[C@H]1O[C@@H](N2C=NC3=C2N=CN=C3N)[C@H](O)[C@@H]1OP(=O)([O-])[O-])[C@@H](O)C(=O)NCCC(=O)NCCS
EC numbers: 6.2.1.14 (6-carboxyhexanoate--CoA ligase)

The same reaction in each source database:
- BiGG CHCOAL (6-carboxyhexanoate-CoA ligase): AMP C10H12N5O7P + Diphosphate + Pimeloyl-CoA = ATP C10H12N5O13P3 + Coenzyme A + Pimelate
- KEGG R03209 (6-carboxyhyxanoate:CoA ligase (AMP-forming)): ATP + Pimelate + CoA <=> AMP + Diphosphate + Pimeloyl-CoA
- MetaCyc 6-CARBOXYHEXANOATE--COA-LIGASE-RXN: coenzyme A + pimelate + ATP => pimeloyl-CoA + diphosphate + AMP
- Rhea 14781: heptanedioate + ATP + CoA = 6-carboxyhexanoyl-CoA + AMP + diphosphate
- ModelSEED rxn02296 (6-Carboxyhyxanoate:CoA ligase (AMP-forming); 6-carboxyhexanoate--coa ligase; 6-carboxyhexanoate-CoA ligase; 6-carboxyhexanoate-CoAligase; 6-carboxyhexanoate:CoA ligase (AMP-forming); 6-carboxyhexanoyl-CoA synthetase; R03209; pimelyl-CoA synthetase): ATP + CoA + Pimelate = PPi + AMP + H+ + Pimeloyl-CoA
- VMH CHCOAL: ATP + Coenzyme A + Pimelate => Diphosphate + AMP + Pimeloyl-CoA
